Protein pupylation in Mycobacterium leprae (strain TN)

Class: Protein modification

Member: Pup--protein ligase, gene pafA (ML1328), UniProt P54077, EC 6.3.1.19
  ATP + [prokaryotic ubiquitin-like protein]-L-glutamate + [protein]-L-lysine = ADP + phosphate + N(6)-([prokaryotic ubiquitin-like protein]-gamma-L-glutamyl)-[protein]-L-lysine.
  Function: Catalyzes the covalent attachment of the prokaryotic ubiquitin-like protein modifier Pup to the proteasomal substrate proteins, thereby targeting them for proteasomal degradation. This tagging system is termed pupylation. The ligation reaction involves the side-chain carboxylate of the C-terminal glutamate of Pup and the side-chain amino group of a substrate lysine.
  Evidence for the pathway: by sequence model
